MNXR204591: reaction in the MetaNetX namespace

Reaction: Digalactosylceramidesulfate [side 1] + H(+) [side 2] + ADP [side 2] + phosphate [side 2] = Digalactosylceramidesulfate [side 2] + ATP [side 2] + H2O [side 2]
Mass and charge balanced. Transport between compartments.
Compounds:
- Digalactosylceramidesulfate (MNXM1563955; vmhM:digalsgalside_hs), C31H55NO16S*, charge -1, SMILES [*]C(=O)N[C@@H](CO[C@@H]1O[C@H](CO)[C@H](O[C@H]2O[C@H](CO)[C@H](O)[C@H](OS(=O)(=O)[O-])[C@H]2O)[C@H](O)[C@H]1O)[C@H](O)/C=C/CCCCCCCCCCCCC
- H(+) (MNXM1; mnx:PROTON), H, charge 1, SMILES [H+]
- ADP (MNXM40333; chebi:456216), C10H12N5O10P2, charge -3, SMILES NC1=NC=NC2=C1N=CN2[C@@H]1O[C@H](COP(=O)([O-])OP(=O)([O-])[O-])[C@@H](O)[C@H]1O
- phosphate (MNXM9; chebi:43474), HO4P, charge -2, SMILES [H]OP(=O)([O-])[O-]
- ATP (MNXM3; chebi:30616), C10H12N5O13P3, charge -4, SMILES NC1=NC=NC2=C1N=CN2[C@@H]1O[C@H](COP(=O)([O-])OP(=O)([O-])OP(=O)([O-])[O-])[C@@H](O)[C@H]1O
- H2O (WATER; mnx:WATER), H2O, charge 0, SMILES [H]O[H]

The same reaction in each source database:
- VMH DIGALSGALSIDEATPte: Water [cytosol] + ATP [cytosol] + Digalactosylceramidesulfate [cytosol] => h [cytosol] + ADP [cytosol] + hydrogenphosphate [cytosol] + Digalactosylceramidesulfate [extracellular]
